3-oxo-(21Z,24Z,27Z,30Z)-hexatriacontatetraenoyl-CoA (cpd40420) in ModelSEED biochemistry

formula C57H92N7O18P3S, charge -4; SMILES CCCCC/C=C\C/C=C\C/C=C\C/C=C\CCCCCCCCCCCCCCCCCC(=O)CC(=O)SCCNC(=O)CCNC(=O)[C@H](O)C(C)(C)COP(=O)([O-])OP(=O)([O-])OC[C@H]1O[C@@H](n2cnc3c(N)ncnc32)[C@H](O)[C@@H]1OP(=O)([O-])[O-]; InChIKey JMBIRQSFRFXQDX-GEMDTXPYSA-J

Synonyms: (21Z,24Z,27Z,30Z)-3-ketohexatriacontatetraenoyl-CoA(4-); (21Z,24Z,27Z,30Z)-3-ketohexatriacontatetraenoyl-coenzyme A(4-); (21Z,24Z,27Z,30Z)-3-oxohexatriacontatetraenoyl-coenzyme A(4-); 3'-phosphonatoadenosine 5'-{3-[(3R)-3-hydroxy-2,2-dimethyl-4-({3-[(2-{[(21Z,24Z,27Z,30Z)-3-oxohexatriaconta-21,24,27,30-tetraenoyl]sulfanyl}ethyl)amino]-3-oxopropyl}amino)-4-oxobutyl] diphosphate}; 3-keto-(21Z,24Z,27Z,30Z)-hexatriacontatetraenoyl-CoA(4-); 3-oxo-(21Z,24Z,27Z,30Z)-hexatriacontatetraenoyl-CoA(4-); 3-oxo-C36:4(omega-6)-CoA(4-); 3-oxo-all-cis-(omega-6)-hexatriacontatetraenoyl-CoA(4-)

ChEBI 74292

Formed in:
- H+ + Malonyl-CoA + (19Z,22Z,25Z,28Z)-tetratriacontatetraenoyl-CoA <=> CoA + CO2 + 3-oxo-(21Z,24Z,27Z,30Z)-hexatriacontatetraenoyl-CoA (rxn50572)
Consumed in:
- NADPH + H+ + 3-oxo-(21Z,24Z,27Z,30Z)-hexatriacontatetraenoyl-CoA <=> NADP + (3R)-hydroxy-(21Z,24Z,27Z,30Z)-hexatriacontatetraenoyl-CoA (rxn50980)